Organism: Methanosarcina mazei (strain ATCC BAA-159 / DSM 3647 / Goe1 / Go1 / JCM 11833 / OCM 88) (Methanosarcina frisia)

Sub-pathway: L-histidine from 5-phospho-alpha-D-ribose 1-diphosphate
Step 1 of 9: ATP phosphoribosyltransferase, gene hisG (MM_1503), UniProt Q8PWS3, EC 2.4.2.17
  1-(5-phospho-beta-D-ribosyl)-ATP + diphosphate = 5-phospho-alpha-D-ribose 1-diphosphate + ATP [RHEA:18473]
  Cofactors: Mg(2+)
  Regulation: Feedback inhibited by histidine.
  Location: Cytoplasm
  Evidence for the pathway: by sequence model
Step 2 of 9: Phosphoribosyl-ATP pyrophosphatase, gene hisE (MM_2372), UniProt Q8PUG2, EC 3.6.1.31
  1-(5-phospho-beta-D-ribosyl)-ATP + H2O = 1-(5-phospho-beta-D-ribosyl)-5'-AMP + diphosphate + H(+) [RHEA:22828]
  Location: Cytoplasm
  Evidence for the pathway: by sequence model
Step 3 of 9: Phosphoribosyl-AMP cyclohydrolase, gene hisI (MM_2019), UniProt Q8PVE6, EC 3.5.4.19
  1-(5-phospho-beta-D-ribosyl)-5'-AMP + H2O = 1-(5-phospho-beta-D-ribosyl)-5-[(5-phospho-beta-D-ribosylamino)methylideneamino]imidazole-4-carboxamide [RHEA:20049]
  Cofactors: Mg(2+), Zn(2+)
  Location: Cytoplasm
  Evidence for the pathway: by sequence model
Step 4 of 9: 1-(5-phosphoribosyl)-5-[(5-phosphoribosylamino)methylideneamino] imidazole-4-carboxamide isomerase, gene hisA (MM_1504), UniProt Q8PWS2, EC 5.3.1.16
  1-(5-phospho-beta-D-ribosyl)-5-[(5-phospho-beta-D-ribosylamino)methylideneamino]imidazole-4-carboxamide = 5-[(5-phospho-1-deoxy-D-ribulos-1-ylimino)methylamino]-1-(5-phospho-beta-D-ribosyl)imidazole-4-carboxamide [RHEA:15469]
  Location: Cytoplasm
  Evidence for the pathway: by sequence model
Step 5 of 9: Imidazole glycerol phosphate synthase subunit HisF, gene hisF (MM_1704), UniProt Q8PW92, EC 4.3.2.10
  5-[(5-phospho-1-deoxy-D-ribulos-1-ylimino)methylamino]-1-(5-phospho-beta-D-ribosyl)imidazole-4-carboxamide + L-glutamine = D-erythro-1-(imidazol-4-yl)glycerol 3-phosphate + 5-amino-1-(5-phospho-beta-D-ribosyl)imidazole-4-carboxamide + L-glutamate + H(+) [RHEA:24793]
  Location: Cytoplasm
  Evidence for the pathway: by sequence model
Step 5 of 9: Imidazole glycerol phosphate synthase subunit HisH, gene hisH (MM_2030), UniProt Q8PVD5, EC 4.3.2.10, 3.5.1.2
  5-[(5-phospho-1-deoxy-D-ribulos-1-ylimino)methylamino]-1-(5-phospho-beta-D-ribosyl)imidazole-4-carboxamide + L-glutamine = D-erythro-1-(imidazol-4-yl)glycerol 3-phosphate + 5-amino-1-(5-phospho-beta-D-ribosyl)imidazole-4-carboxamide + L-glutamate + H(+) [RHEA:24793]
  L-glutamine + H2O = L-glutamate + NH4(+) [RHEA:15889]
  Location: Cytoplasm
  Evidence for the pathway: by sequence model
Step 6 of 9: Imidazoleglycerol-phosphate dehydratase, gene hisB (MM_1505), UniProt Q8PWS1, EC 4.2.1.19
  D-erythro-1-(imidazol-4-yl)glycerol 3-phosphate = 3-(imidazol-4-yl)-2-oxopropyl phosphate + H2O [RHEA:11040]
  Location: Cytoplasm
  Evidence for the pathway: by sequence model
Step 7 of 9: Histidinol-phosphate aminotransferase, gene hisC (MM_1405), UniProt Q8PX17, EC 2.6.1.9
  L-histidinol phosphate + 2-oxoglutarate = 3-(imidazol-4-yl)-2-oxopropyl phosphate + L-glutamate [RHEA:23744]
  Cofactors: pyridoxal 5'-phosphate
  Evidence for the pathway: by sequence model
Step 9 of 9: Histidinol dehydrogenase, gene hisD (MM_0424), UniProt Q8PZR8, EC 1.1.1.23
  L-histidinol + 2 NAD(+) + H2O = L-histidine + 2 NADH + 3 H(+) [RHEA:20641]
  Cofactors: Zn(2+)
  Evidence for the pathway: by sequence model

Pathway: L-histidine biosynthesis (amino-acid biosynthesis) in Methanosarcina mazei (strain ATCC BAA-159 / DSM 3647 / Goe1 / Go1 / JCM 11833 / OCM 88) (Methanosarcina frisia).
